Organism: Zea mays
Source: GreenCells
Tissue: ears

Published markers (1):
- Zm00001d008221:  -; https://doi.org/10.1016/j.devcel.2020.12.015

Cell type: Cell cycle g2/m phase, ears
